# SIGLEC15
Organism: Homo sapiens
Protein name: Sialic acid-binding Ig-like lectin 15

Receptors in cell-cell communication lists:
1. CD44 (CD44 antigen): listed by CellPhoneDB v5, ConnectomeDB2025, ICELLNET v2, OmniPath ligrecextra; ligand-receptor; PMID 31900164, 34328657
2. CD33 (Myeloid cell surface antigen CD33): listed by Cellinker (via LIANA), NicheNet v2
3. LRRC4C (Leucine-rich repeat-containing protein 4C): listed by Cellinker (via LIANA), NicheNet v2
4. MAG (Myelin-associated glycoprotein): listed by Cellinker (via LIANA), NicheNet v2
5. SIGLEC10 (Sialic acid-binding Ig-like lectin 10): listed by Cellinker (via LIANA), NicheNet v2
6. SIGLEC14 (Sialic acid-binding Ig-like lectin 14): listed by Cellinker (via LIANA), NicheNet v2
7. UNC5D (Netrin receptor UNC5D): listed by Cellinker (via LIANA), NicheNet v2
8. FGFR4 (Fibroblast growth factor receptor 4): listed by NicheNet v2
9. ITGAM (Integrin alpha-M): listed by ConnectomeDB2025; PMID 37311743